# PRKCZ (protein kinase C zeta)

Organism: Homo sapiens
Source: CollecTRI2
Regulator class: candidate transcription cofactor
Content: signed links from curated resources and from text mining of abstracts (ExTRI2); counts in brackets are statements of an increase or a decrease

Activated targets (130):
- ABCA1 (ATP binding cassette subfamily A member 1): ExTRI2 (11 up, 0 down); PMID 24462860, 21257755, 28610841, 22984509, 22170052
- ABCB11 (ATP binding cassette subfamily B member 11): ExTRI2 (2 up, 0 down); PMID 19809379, 18668687, 23213138
- ACACA (acetyl-CoA carboxylase alpha): ExTRI2; PMID 23612973
- ACAN (aggrecan): ExTRI2; PMID 19795391
- ACO1 (aconitase 1): ExTRI2; PMID 22846799
- ADAMTS4 (ADAM metallopeptidase with thrombospondin type 1 motif 4): ExTRI2 (3 up, 0 down); PMID 18050214
- AGT (angiotensinogen): ExTRI2; PMID 27094369
- AURKA (aurora kinase A): ExTRI2 (2 up, 0 down); PMID 26174965, 19724260
- BCL2 (BCL2 apoptosis regulator): ExTRI2; PMID 11912160
- BEST1 (bestrophin 1): ExTRI2 (2 up, 0 down); PMID 33301813
- CA11 (carbonic anhydrase 11 (inactive)): ExTRI2 (2 up, 0 down); PMID 26288989
- CASP3 (caspase 3): ExTRI2 (2 up, 1 down); PMID 17525369, 23023376, 16287866
- CCL2 (C-C motif chemokine ligand 2): ExTRI2; PMID 20952659
- CCND2 (cyclin D2): ExTRI2; PMID 26868297
- CD1D (CD1d molecule): ExTRI2; PMID 16456021
- CDKN1A (cyclin dependent kinase inhibitor 1A): ExTRI2 (3 up, 2 down); PMID 17286201, 27131825, 21594347, 12485998
- CDKN1B (cyclin dependent kinase inhibitor 1B): ExTRI2 (3 up, 0 down); PMID 29016360
- CEBPB (CCAAT enhancer binding protein beta): ExTRI2; PMID 23420885
- CLDN14 (claudin 14): ExTRI2 (2 up, 0 down); PMID 23900194
- CNBP (CCHC-type zinc finger nucleic acid binding protein): ExTRI2; PMID 16903823
- COL2A1 (collagen type II alpha 1 chain): ExTRI2; PMID 19795391
- CXCL12 (C-X-C motif chemokine ligand 12): ExTRI2 (2 up, 0 down); PMID 19944094
- CXCR4 (C-X-C motif chemokine receptor 4): ExTRI2 (5 up, 2 down); PMID 18760839, 22242160, 16204315, 21454526, 31189656
- CYP24A1 (cytochrome P450 family 24 subfamily A member 1): ExTRI2 (2 up, 0 down); PMID 19922790
- CYP2E1 (cytochrome P450 family 2 subfamily E member 1): ExTRI2 (2 up, 0 down); PMID 11101004, 23519123
- DUSP1 (dual specificity phosphatase 1): ExTRI2; PMID 16467381
- EGFR (epidermal growth factor receptor): ExTRI2; PMID 26650232, 19254952
- EGR1 (early growth response 1): ExTRI2 (2 up, 0 down); PMID 8666230
- EPHB1 (EPH receptor B1): ExTRI2 (3 up, 0 down); PMID 10521430, 19254952
- EPHB2 (EPH receptor B2): ExTRI2; PMID 22028782
- FASLG (Fas ligand): ExTRI2; PMID 11053446
- FN1 (fibronectin 1): ExTRI2; PMID 9088892
- FOS (Fos proto-oncogene, AP-1 transcription factor subunit): ExTRI2 (8 up, 0 down); PMID 15254971, 12942541, 27094369, 9670019, 20463008, 16723511
- GADD45A (growth arrest and DNA damage inducible alpha): ExTRI2; PMID 7794805
- GATA1 (GATA binding protein 1): ExTRI2; PMID 12139760
- GCG (glucagon): ExTRI2 (4 up, 0 down); PMID 21325047, 17110421
- GDNF (glial cell derived neurotrophic factor): ExTRI2 (2 up, 0 down); PMID 32800853
- GLP1R (glucagon like peptide 1 receptor): ExTRI2; PMID 21325047
- GPHA2 (glycoprotein hormone subunit alpha 2): ExTRI2 (3 up, 0 down); PMID 9015316, 8794869
- GPLD1 (glycosylphosphatidylinositol specific phospholipase D1): ExTRI2 (9 up, 0 down); PMID 16113073, 12623998
- GSK3B (glycogen synthase kinase 3 beta): ExTRI2 (5 up, 1 down); PMID 26711256, 34226534, 15657074
- GYPA (glycophorin A (MNS blood group)): ExTRI2; PMID 12139760
- HMOX1 (heme oxygenase 1): ExTRI2; PMID 16814105, 17339405
- IAPP (islet amyloid polypeptide): ExTRI2 (2 up, 0 down); PMID 21116608
- ICAM1 (intercellular adhesion molecule 1): ExTRI2 (7 up, 0 down); PMID 11003570, 15480988, 12714560
- IL1B (interleukin 1 beta): ExTRI2; PMID 19380829
- IL6 (interleukin 6): ExTRI2 (3 up, 0 down); PMID 37342904, 25657002
- INS (insulin): ExTRI2; PMID 10426567
- IRF1 (interferon regulatory factor 1): ExTRI2; PMID 32087218
- IRS1 (insulin receptor substrate 1): ExTRI2 (2 up, 1 down); PMID 25822413, 31620609, 16099431, 15069075, 12686487, 15134463
- IRS4 (insulin receptor substrate 4): ExTRI2; PMID 12774026
- ITGAM (integrin subunit alpha M): ExTRI2 (4 up, 0 down); PMID 11713605, 19086264, 23785403, 16162268
- ITGAX (integrin subunit alpha X): ExTRI2; PMID 11713605
- JAK1 (Janus kinase 1): ExTRI2; PMID 16433831
- JUNB (JunB proto-oncogene, AP-1 transcription factor subunit): ExTRI2 (3 up, 0 down); PMID 8666230
- KCNMA1 (potassium calcium-activated channel subfamily M alpha 1): ExTRI2 (2 up, 0 down); PMID 33452855
- KRAS (KRas proto-oncogene, GTPase): ExTRI2; PMID 23420885
- LGALS4 (galectin 4): ExTRI2; PMID 16814105
- LHCGR (luteinizing hormone/choriogonadotropin receptor): ExTRI2 (6 up, 2 down); PMID 16943418, 18596044, 19464346
- LIF (LIF interleukin 6 family cytokine): ExTRI2; PMID 8891691
- LTBR (lymphotoxin beta receptor): ExTRI2; PMID 19086264
- LYN (LYN proto-oncogene, Src family tyrosine kinase): ExTRI2; PMID 12435813
- MAP2K7 (mitogen-activated protein kinase kinase 7): ExTRI2; PMID 11035106
- MAP3K7 (mitogen-activated protein kinase kinase kinase 7): ExTRI2; PMID 19380829
- MAPK1 (mitogen-activated protein kinase 1): ExTRI2 (6 up, 0 down); PMID 10026223, 31939714, 16051824, 12942541, 11035106, 11535599, 16778206, 16914897
- MAPK3 (mitogen-activated protein kinase 3): ExTRI2; PMID 16925784
- MAPK8 (mitogen-activated protein kinase 8): ExTRI2 (7 up, 1 down); PMID 18667433, 23023376, 31287841, 23056407, 22740332, 17525369, 11001916
- MAPK9 (mitogen-activated protein kinase 9): ExTRI2; PMID 10962008
- MMP1 (matrix metallopeptidase 1): ExTRI2 (3 up, 0 down); PMID 9015316
- MMP2 (matrix metallopeptidase 2): ExTRI2 (3 up, 0 down); PMID 19874802, 16204315
- MMP9 (matrix metallopeptidase 9): ExTRI2 (5 up, 0 down); PMID 12130632, 15630457, 22835547, 16204315, 12000746
- MTOR (mechanistic target of rapamycin kinase): ExTRI2 (2 up, 0 down); PMID 26868297, 17855629, 21911744
- MYBPC3 (myosin binding protein C3): ExTRI2; PMID 17724026
- NFATC2 (nuclear factor of activated T cells 2): ExTRI2 (3 up, 0 down); PMID 17398070, 12021260
- NFKBIA (NFKB inhibitor alpha): ExTRI2; PMID 20554621
- NGF (nerve growth factor): ExTRI2; PMID 33281604
- NOS2 (nitric oxide synthase 2): ExTRI2 (4 up, 1 down); PMID 12223351, 9252450, 18050214, 21712024, 21552122
- NOX4 (NADPH oxidase 4): ExTRI2; PMID 22148072
- NPPA (natriuretic peptide A): ExTRI2; PMID 27094369
- NPPB (natriuretic peptide B): ExTRI2; PMID 27094369
- NR0B2 (nuclear receptor subfamily 0 group B member 2): ExTRI2; PMID 24819989, 23824184
- NR1H4 (nuclear receptor subfamily 1 group H member 4): ExTRI2 (2 up, 0 down); PMID 18668687, 19809379, 23213138
- NR4A1 (nuclear receptor subfamily 4 group A member 1): ExTRI2 (3 up, 0 down); PMID 17416458, 12770726
- NR4A2 (nuclear receptor subfamily 4 group A member 2): ExTRI2; PMID 12770726
- NR4A3 (nuclear receptor subfamily 4 group A member 3): ExTRI2; PMID 12770726
- OCA2 (OCA2 melanosomal transmembrane protein): ExTRI2; PMID 9185603, 7761474
- OCLN (occludin): ExTRI2 (4 up, 3 down); PMID 21257729, 33501933, 26272951, 30450773
- PADI4 (peptidyl arginine deiminase 4): ExTRI2 (2 up, 0 down); PMID 23430963
- PDGFB (platelet derived growth factor subunit B): ExTRI2; PMID 11222751
- PFKFB3 (6-phosphofructo-2-kinase/fructose-2,6-biphosphatase 3): ExTRI2 (2 up, 0 down); PMID 16829026
- PLA2G1B (phospholipase A2 group IB): ExTRI2; PMID 32559461
- PLA2G4A (phospholipase A2 group IVA): ExTRI2; PMID 32559461
- PLAU (plasminogen activator, urokinase): ExTRI2; PMID 17724468
- PLD1 (phospholipase D1): ExTRI2; PMID 32869317
- PLD2 (phospholipase D2): ExTRI2 (2 up, 0 down); PMID 32998768, 16113073
- PLEK (pleckstrin): ExTRI2; PMID 11145703
- PON1 (paraoxonase 1): ExTRI2 (3 up, 0 down); PMID 20092859
- PPP1R1B (protein phosphatase 1 regulatory inhibitor subunit 1B): ExTRI2 (2 up, 0 down); PMID 18485106
- PRKAA1 (protein kinase AMP-activated catalytic subunit alpha 1): ExTRI2; PMID 18250273
- PRKCA (protein kinase C alpha): ExTRI2; PMID 22449794
- PTGS2 (prostaglandin-endoperoxide synthase 2): ExTRI2 (10 up, 0 down); PMID 9252450, 12806619, 29088783, 18094075, 22998445, 18294142
- PTK2 (protein tyrosine kinase 2): ExTRI2; PMID 28445805
- PTPA (protein phosphatase 2 phosphatase activator): ExTRI2 (2 up, 0 down); PMID 22449794
- RAC1 (Rac family small GTPase 1): ExTRI2; PMID 18296444
- RAF1 (Raf-1 proto-oncogene, serine/threonine kinase): ExTRI2; PMID 9230106, 11152959
- REL (REL proto-oncogene, NF-kB subunit): ExTRI2 (3 up, 0 down); PMID 11278885, 17070014
- RELA (RELA proto-oncogene, NF-kB subunit): ExTRI2; PMID 10224130
- RHOA (ras homolog family member A): ExTRI2; PMID 20417648
- RPS6KB1 (ribosomal protein S6 kinase B1): ExTRI2 (2 up, 0 down); PMID 10082559
- RPS6KB2 (ribosomal protein S6 kinase B2): ExTRI2; PMID 11108711
- SLC10A1 (solute carrier family 10 member 1): ExTRI2 (2 up, 0 down); PMID 16734659
- SLC22A8 (solute carrier family 22 member 8): ExTRI2 (3 up, 0 down); PMID 24801871, 20299424
- SLC2A1 (solute carrier family 2 member 1): ExTRI2 (2 up, 0 down); PMID 29022192
- SLC2A4 (solute carrier family 2 member 4): ExTRI2 (5 up, 0 down); PMID 21193401, 19273501, 21953448, 11604519
- SLC9A1 (solute carrier family 9 member A1): ExTRI2 (2 up, 0 down); PMID 10672002
- SNN (stannin): ExTRI2; PMID 15798003
- SREBF1 (sterol regulatory element binding transcription factor 1): ExTRI2 (3 up, 0 down); PMID 19202134
- STAT3 (signal transducer and activator of transcription 3): ExTRI2 (2 up, 0 down); PMID 24015205, 29533954
- STK11 (serine/threonine kinase 11): ExTRI2 (4 up, 0 down); PMID 18250273, 31519760, 29914450, 31227631, 21835890
- TH (tyrosine hydroxylase): ExTRI2; PMID 32800853
- TJP1 (tight junction protein 1): ExTRI2 (3 up, 1 down); PMID 26218882, 33501933, 26272951
- TJP3 (tight junction protein 3): ExTRI2 (2 up, 0 down); PMID 33501933
- TNF (tumor necrosis factor): ExTRI2; PMID 16925784
- TP53 (tumor protein p53): ExTRI2 (2 up, 0 down); PMID 9571186, 21624955, 32353430, 12435813
- TPX2 (TPX2 microtubule nucleation factor): ExTRI2; PMID 17346242
- TXN (thioredoxin): ExTRI2; PMID 17346242
- VAMP2 (vesicle associated membrane protein 2): ExTRI2; PMID 17313651
- VCAM1 (vascular cell adhesion molecule 1): ExTRI2 (3 up, 0 down); PMID 12493764
- VEGFA (vascular endothelial growth factor A): ExTRI2 (26 up, 1 down); PMID 11060301, 14604996, 12482909, 9756852, 10336429, 11694503, 18397319, 14744756 and 4 more
- ZEB1 (zinc finger E-box binding homeobox 1): ExTRI2; PMID 37909958

Repressed targets (45):
- PHGDH (phosphoglycerate dehydrogenase): ExTRI2 (0 up, 2 down); PMID 33444686, 23374352
- CTNNB1 (catenin beta 1): ExTRI2; PMID 25660024
- PSAT1 (phosphoserine aminotransferase 1): ExTRI2; PMID 23374352
- SOX2 (SRY-box transcription factor 2): ExTRI2; PMID 33207226
- PRKAB1 (protein kinase AMP-activated non-catalytic subunit beta 1): ExTRI2 (1 up, 1 down); PMID 29029434, 23612973
- SLC10A2 (solute carrier family 10 member 2): ExTRI2; PMID 19571234
- THBS1 (thrombospondin 1): ExTRI2; PMID 18397319
- APP (amyloid beta precursor protein): ExTRI2; PMID 31373844
- SFRP2 (secreted frizzled related protein 2): ExTRI2; PMID 33207226
- FAS (Fas cell surface death receptor): ExTRI2; PMID 15993755
- CDH1 (cadherin 1): ExTRI2 (0 up, 2 down); PMID 26218882, 28865485
- YAP1 (Yes1 associated transcriptional regulator): ExTRI2 (1 up, 2 down); PMID 25660024, 29679075, 37909958
- KLF2 (KLF transcription factor 2): ExTRI2; PMID 22076424
- VIM (vimentin): ExTRI2; PMID 28865485
- AGER (advanced glycosylation end-product specific receptor): ExTRI2; PMID 21829704, 28515150
- MYC (MYC proto-oncogene, bHLH transcription factor): ExTRI2 (1 up, 2 down); PMID 21859831, 23550155
- MMP14 (matrix metallopeptidase 14): ExTRI2 (1 up, 2 down); PMID 18568943, 22242160
- MAPK14 (mitogen-activated protein kinase 14): ExTRI2; PMID 16051639
- CCL22 (C-C motif chemokine ligand 22): ExTRI2 (1 up, 1 down); PMID 24704449
- PTK2B (protein tyrosine kinase 2 beta): ExTRI2 (2 up, 4 down); PMID 19959757, 36716920, 15630457, 14560023, 20570724, 16236484
- BAX (BCL2 associated X, apoptosis regulator): ExTRI2; PMID 17525161, 11912160
- MGLL (monoglyceride lipase): ExTRI2 (0 up, 4 down); PMID 32483456
- ITGB2 (integrin subunit beta 2): ExTRI2; PMID 11713605
- TMED2 (transmembrane p24 trafficking protein 2): ExTRI2; PMID 8523529
- CCR5 (C-C motif chemokine receptor 5): ExTRI2; PMID 21454526
- HIF1AN (hypoxia inducible factor 1 subunit alpha inhibitor): ExTRI2; PMID 17682059, 14744756
- DES (desmin): ExTRI2 (1 up, 1 down); PMID 34226534, 17724026
- IL10 (interleukin 10): ExTRI2 (1 up, 1 down); PMID 28631559, 15096183, 30221381
- MMP13 (matrix metallopeptidase 13): ExTRI2; PMID 19795391
- TOP2A (DNA topoisomerase II alpha): ExTRI2 (1 up, 1 down); PMID 16227394, 12105221
- SNAI1 (snail family transcriptional repressor 1): ExTRI2; PMID 30804505
- MAPK7 (mitogen-activated protein kinase 7): ExTRI2 (4 up, 3 down); PMID 20200162, 30805771, 20538799
- AKT1 (AKT serine/threonine kinase 1): ExTRI2 (0 up, 9 down); PMID 31996991, 19959757, 18769154, 11723139, 17335965, 11748077, 17983354, 11085941 and 1 more
- TRIM32 (tripartite motif containing 32): ExTRI2; PMID 21732497
- PPARG (peroxisome proliferator activated receptor gamma): ExTRI2; PMID 15563986
- ITGAD (integrin subunit alpha D): ExTRI2; PMID 11713605
- CCL17 (C-C motif chemokine ligand 17): ExTRI2 (1 up, 1 down); PMID 24704449
- IL4 (interleukin 4): ExTRI2; PMID 28631559
- PRKAA2 (protein kinase AMP-activated catalytic subunit alpha 2): ExTRI2 (2 up, 3 down); PMID 20570724, 29914450, 27911275, 21835890
- ACKR3 (atypical chemokine receptor 3): ExTRI2; PMID 29897736
- NOS3 (nitric oxide synthase 3): ExTRI2 (1 up, 3 down); PMID 20538799, 22076424, 17023679
- ASIC1 (acid sensing ion channel subunit 1): ExTRI2; PMID 12244121
- TFAP2A (transcription factor AP-2 alpha): ExTRI2; PMID 15563986
- SMPD2 (sphingomyelin phosphodiesterase 2): ExTRI2; PMID 12435813
- TNFRSF1A (TNF receptor superfamily member 1A): ExTRI2; PMID 23866034

Targets with no sign in the literature, given a positive sign by the database's default rules (38):
- ADARB1 (adenosine deaminase RNA specific B1): ExTRI2; PMID 29694894
- CABP4 (calcium binding protein 4): ExTRI2; PMID 18003854
- CASP2 (caspase 2): ExTRI2; PMID 18166155
- CASP9 (caspase 9): ExTRI2; PMID 16287866
- CDC42 (cell division cycle 42): ExTRI2; PMID 36077689
- CDC42EP1 (CDC42 effector protein 1): ExTRI2; PMID 20506138
- CFL1 (cofilin 1): ExTRI2; PMID 19197940
- DEF6 (DEF6 guanine nucleotide exchange factor): ExTRI2; PMID 24096077
- DNMT1 (DNA methyltransferase 1): ExTRI2; PMID 21619587
- F11R (F11 receptor): ExTRI2; PMID 15657074
- FCAR (Fc alpha receptor): ExTRI2; PMID 30766540
- FEZ1 (fasciculation and elongation protein zeta 1): ExTRI2; PMID 9971736
- G6PC1 (glucose-6-phosphatase catalytic subunit 1): ExTRI2; PMID 25822413
- GCGR (glucagon receptor): ExTRI2; PMID 16916948
- GCK (glucokinase): ExTRI2; PMID 25822413
- HDAC6 (histone deacetylase 6): ExTRI2; PMID 25860570
- IGF1R (insulin like growth factor 1 receptor): ExTRI2; PMID 25874946
- IGFBP1 (insulin like growth factor binding protein 1): ExTRI2; PMID 25822413
- ITGB3 (integrin subunit beta 3): ExTRI2; PMID 25874946
- JUN (Jun proto-oncogene, AP-1 transcription factor subunit): ExTRI2; PMID 7848921
- LIMK1 (LIM domain kinase 1): ExTRI2; PMID 19197940
- LNPEP (leucyl and cystinyl aminopeptidase): ExTRI2; PMID 12061804
- MARCKS (myristoylated alanine rich protein kinase C substrate): ExTRI2; PMID 7588787
- NAA10 (N-alpha-acetyltransferase 10, NatA catalytic subunit): ExTRI2; PMID 32542692
- NCF1 (neutrophil cytosolic factor 1): ExTRI2; PMID 11145703
- NPM1 (nucleophosmin 1): ExTRI2; PMID 23402259
- NUCLEOLIN (nucleolin multifunctional protein): ExTRI2; PMID 9388266
- PDGFD (platelet derived growth factor D): ExTRI2; PMID 18258854
- PIAS4 (protein inhibitor of activated STAT 4): ExTRI2; PMID 26714841, 27162139
- PPP1R12A (protein phosphatase 1 regulatory subunit 12A): ExTRI2; PMID 19011165
- RAD23B (RAD23 nucleotide excision repair protein B): ExTRI2; PMID 15358551
- RBCK1 (RANBP2-type and C3HC4-type zinc finger containing 1): ExTRI2; PMID 18303026
- SAR1B (secretion associated Ras related GTPase 1B): ExTRI2; PMID 22303004
- TLR4 (toll like receptor 4): ExTRI2; PMID 15313379
- TOP2B (DNA topoisomerase II beta): ExTRI2; PMID 12105221
- WWC1 (WW and C2 domain containing 1): ExTRI2; PMID 15081397
- XPC (XPC complex subunit, DNA damage recognition and repair factor): ExTRI2; PMID 15358551
- ZHX2 (zinc fingers and homeoboxes 2): ExTRI2; PMID 10026223
